One subsystem of iB21_1397, a genome-scale metabolic model of Escherichia coli BL21(DE3): 246 reactions and 24 genes (part 2 of 2).

- 2-Acyl-sn-glycero-3-phosphoglycerol (n-C18:1) + ATP + Octadecenoate (n-C18:1) → AMP + Phosphatidylglycerol (dioctadec-11-enoyl, n-C18:1) + Diphosphate in the cytosol. 2-acyl-glycerophospho-glycerol acyltransferase (n-C18:1), encoded by aas. MetaNetX MNXR94777.
- 2-Acyl-sn-glycero-3-phosphoethanolamine (n-C14:1) + H2O → Sn-Glycero-3-phosphoethanolamine + H+ + Tetradecenoate (n-C14:1) in the cytosol. Lysophospholipase L2 (2-acylglycerophosphoethanolamine, n-C14:1), encoded by pldB. MetaNetX MNXR101185.
- 2-Acyl-sn-glycero-3-phosphoethanolamine (n-C16:0) + H2O → Sn-Glycero-3-phosphoethanolamine + H+ + Hexadecanoate (n-C16:0) in the cytosol. Lysophospholipase L2 (2-acylglycerophosphoethanolamine, n-C16:0) (EC 3.1.1.5), encoded by pldB. MetaNetX MNXR101186.
- 2-Acyl-sn-glycero-3-phosphoethanolamine (n-C16:1) + H2O → Sn-Glycero-3-phosphoethanolamine + H+ + Hexadecenoate (n-C16:1) in the cytosol. Lysophospholipase L2 (2-acylglycerophosphoethanolamine, n-C16:1), encoded by pldB. MetaNetX MNXR101187.
- 2-Acyl-sn-glycero-3-phosphoethanolamine (n-C18:0) + H2O → Sn-Glycero-3-phosphoethanolamine + H+ + Octadecanoate (n-C18:0) in the cytosol. Lysophospholipase L2 (2-acylglycerophosphoethanolamine, n-C18:0) (EC 3.1.1.5), encoded by pldB. MetaNetX MNXR101188.
- 2-Acyl-sn-glycero-3-phosphoethanolamine (n-C18:1) + H2O → Sn-Glycero-3-phosphoethanolamine + H+ + Octadecenoate (n-C18:1) in the cytosol. Lysophospholipase L2 (2-acylglycerophosphoethanolamine, n-C18:1), encoded by pldB. MetaNetX MNXR101189.
- 2-Acyl-sn-glycero-3-phosphoglycerol (n-C12:0) + H2O → Dodecanoate (n-C12:0) + Glycerophosphoglycerol + H+ in the cytosol. Lysophospholipase L2 (2-acylglycerophosphoglycerol, n-C12:0), encoded by pldB. MetaNetX MNXR101190.
- 2-Acyl-sn-glycero-3-phosphoglycerol (n-C14:0) + H2O → Glycerophosphoglycerol + H+ + Tetradecanoate (n-C14:0) in the cytosol. Lysophospholipase L2 (2-acylglycerophosphoglycerol, n-C14:0), encoded by pldB. MetaNetX MNXR101191.
- 2-Acyl-sn-glycero-3-phosphoglycerol (n-C14:1) + H2O → Glycerophosphoglycerol + H+ + Tetradecenoate (n-C14:1) in the cytosol. Lysophospholipase L2 (2-acylglycerophosphoglycerol, n-C14:1), encoded by pldB. MetaNetX MNXR101192.
- 2-Acyl-sn-glycero-3-phosphoglycerol (n-C16:0) + H2O → Glycerophosphoglycerol + H+ + Hexadecanoate (n-C16:0) in the cytosol. Lysophospholipase L2 (2-acylglycerophosphoglycerol, n-C16:0), encoded by pldB. MetaNetX MNXR101193.
- 2-Acyl-sn-glycero-3-phosphoglycerol (n-C16:1) + H2O → Glycerophosphoglycerol + H+ + Hexadecenoate (n-C16:1) in the cytosol. Lysophospholipase L2 (2-acylglycerophosphoglycerol, n-C16:1), encoded by pldB. MetaNetX MNXR101194.
- 2-Acyl-sn-glycero-3-phosphoglycerol (n-C18:0) + H2O → Glycerophosphoglycerol + H+ + Octadecanoate (n-C18:0) in the cytosol. Lysophospholipase L2 (2-acylglycerophosphoglycerol, n-C18:0), encoded by pldB. MetaNetX MNXR101195.
- 2-Acyl-sn-glycero-3-phosphoglycerol (n-C18:1) + H2O → Glycerophosphoglycerol + H+ + Octadecenoate (n-C18:1) in the cytosol. Lysophospholipase L2 (2-acylglycerophosphoglycerol, n-C18:1), encoded by pldB. MetaNetX MNXR101196.
- 2-dodecanoyl-sn-glycerol 3-phosphate + H2O → Dodecanoate (n-C12:0) + Glycerol 3-phosphate + 2 H+ in the cytosol. Lysophospholipase L2 (2-acylglycerophosphotidate, n-C12:0) (EC 3.1.1.5), encoded by pldB. MetaNetX MNXR101162.
- 2-tetradecanoyl-sn-glycerol 3-phosphate + H2O → Glycerol 3-phosphate + 2 H+ + Tetradecanoate (n-C14:0) in the cytosol. Lysophospholipase L2 (2-acylglycerophosphotidate, n-C14:0) (EC 3.1.1.5), encoded by pldB. MetaNetX MNXR101163.
- 2-tetradec-7-enoyl-sn-glycerol 3-phosphate + H2O → Glycerol 3-phosphate + 2 H+ + Tetradecenoate (n-C14:1) in the cytosol. Lysophospholipase L2 (2-acylglycerophosphotidate, n-C14:1) (EC 3.1.1.5), encoded by pldB. MetaNetX MNXR101164.
- 2-hexadecanoyl-sn-glycerol 3-phosphate + H2O → Glycerol 3-phosphate + 2 H+ + Hexadecanoate (n-C16:0) in the cytosol. Lysophospholipase L2 (2-acylglycerophosphotidate, n-C16:0) (EC 3.1.1.5), encoded by pldB. MetaNetX MNXR101165.
- 2-hexadec-9-enoyl-sn-glycerol 3-phosphate + H2O → Glycerol 3-phosphate + 2 H+ + Hexadecenoate (n-C16:1) in the cytosol. Lysophospholipase L2 (2-acylglycerophosphotidate, n-C16:1), encoded by pldB. MetaNetX MNXR101166.
- 2-octadecanoyl-sn-glycerol 3-phosphate + H2O → Glycerol 3-phosphate + 2 H+ + Octadecanoate (n-C18:0) in the cytosol. Lysophospholipase L2 (2-acylglycerophosphotidate, n-C18:0) (EC 3.1.1.5), encoded by pldB. MetaNetX MNXR101167.
- 2-octadec-11-enoyl-sn-glycerol 3-phosphate + H2O → Glycerol 3-phosphate + 2 H+ + Octadecenoate (n-C18:1) in the cytosol. Lysophospholipase L2 (2-acylglycerophosphotidate, n-C18:1), encoded by pldB. MetaNetX MNXR101168.
- 2-Acyl-sn-glycero-3-phosphoethanolamine (n-C12:0) + H2O → Dodecanoate (n-C12:0) + Sn-Glycero-3-phosphoethanolamine + H+ in the cytosol. Lysophospholipase L2 (2-acylglycerophosphoethanolamine, n-C12:0), encoded by pldB. MetaNetX MNXR101183.
- 2-Acyl-sn-glycero-3-phosphoethanolamine (n-C14:0) + H2O → Sn-Glycero-3-phosphoethanolamine + H+ + Tetradecanoate (n-C14:0) in the cytosol. Lysophospholipase L2 (2-acylglycerophosphoethanolamine, n-C14:0), encoded by pldB. MetaNetX MNXR101184.
- Sn-Glycero-3-phosphocholine + H2O → Choline + Glycerol 3-phosphate + H+ in the cytosol. Glycerophosphodiester phosphodiesterase (Glycerophosphocholine) (EC 3.1.4.46, 3.1.4.2), encoded by ugpQ. Rhea 16061, 16063; KEGG R01030; MetaNetX MNXR100410.
- Sn-Glycero-3-phosphocholine + H2O → Choline + Glycerol 3-phosphate + H+ in the periplasm. Glycerophosphodiester phosphodiesterase (Glycerophosphocholine) (EC 3.1.4.46, 3.1.4.2), encoded by glpQ. Rhea 16061, 16063; KEGG R01030; MetaNetX MNXR100410.
- Glycerophosphoserine + H2O → Glycerol 3-phosphate + H+ + L-Serine in the cytosol. Glycerophosphodiester phosphodiesterase (Glycerophosphoserine) (EC 3.1.4.46), encoded by ugpQ. Rhea 29877, 29875; MetaNetX MNXR100412.
- Glycerophosphoserine + H2O → Glycerol 3-phosphate + H+ + L-Serine in the periplasm. Glycerophosphodiester phosphodiesterase (Glycerophosphoserine) (EC 3.1.4.46), encoded by glpQ. Rhea 29877, 29875; MetaNetX MNXR100412.
- Sn-Glycero-3-phospho-1-inositol + H2O → Glycerol 3-phosphate + H+ + Myo-Inositol in the cytosol. Glycerophosphodiester phosphodiesterase (Glycerophosphoinositol) (EC 3.1.4.44), encoded by ugpQ. Rhea 16502, 16501; KEGG R01193; MetaNetX MNXR100414.
- Sn-Glycero-3-phospho-1-inositol + H2O → Glycerol 3-phosphate + H+ + Myo-Inositol in the periplasm. Glycerophosphodiester phosphodiesterase (Glycerophosphoinositol) (EC 3.1.4.44), encoded by glpQ. Rhea 16502, 16501; KEGG R01193; MetaNetX MNXR100414.
- H2O + Phosphatidylglycerophosphate (didodecanoyl, n-C12:0) → Phosphatidylglycerol (didodecanoyl, n-C12:0) + Phosphate in the periplasm. Phosphatidylglycerol phosphate phosphatase (periplasm, n-C14:0) (EC 3.1.3.27), encoded by pgpA or pgpB. MetaNetX MNXR102560.
- 2 Phosphatidylglycerol (didodecanoyl, n-C12:0) ⇌ Cardiolipin (tetradodecanoyl, n-C12:0) + Glycerol in the periplasm. Cardiolipin synthase (periplasmic, n-C12:0), encoded by ybhO or cls. MetaNetX MNXR96781.
- Cardiolipin (tetradodecanoyl, n-C12:0) + H2O → H+ + 1,2-didodecanoyl-sn-glycerol 3-phosphate + Phosphatidylglycerol (didodecanoyl, n-C12:0) in the periplasm. Cardiolipin hydrolase (periplasm, n-C12:0), no gene assigned. MetaNetX MNXR96774.
- H2O + 1,2-didodecanoyl-sn-glycerol 3-phosphate → 1,2-Diacyl-sn-glycerol (didodecanoyl, n-C12:0) + Phosphate in the periplasm. Phosphatidate phosphatase (periplasmic, n-C12:0), encoded by pgpB. MetaNetX MNXR102347.
- H2O + 1,2-didodecanoyl-sn-glycerol 3-phosphate → 2-dodecanoyl-sn-glycerol 3-phosphate + Dodecanoate (n-C12:0) in the periplasm. Phospholipase A1 (phosphatidate, n-C12:0) (periplasm) (EC 3.1.1.32), encoded by pldA. MetaNetX MNXR102967.
- H2O + 1,2-didodecanoyl-sn-glycerol 3-phosphate → 1-dodecanoyl-sn-glycerol 3-phosphate + Dodecanoate (n-C12:0) + H+ in the periplasm. Phospholipase A2 (phosphatidate, n-C12:0) (periplasm) (EC 3.1.1.4), encoded by pldA. MetaNetX MNXR102989.
- 1-dodecanoyl-sn-glycerol 3-phosphate + H2O → Dodecanoate (n-C12:0) + Glycerol 3-phosphate + H+ in the periplasm. Lysophospholipase L1 (2-acylglycerophosphotidate, n-C12:0) (periplasm) (EC 3.1.1.5), encoded by tesA. MetaNetX MNXR101141.
- H2O + Phosphatidylglycerol (didodecanoyl, n-C12:0) → 2-Acyl-sn-glycero-3-phosphoglycerol (n-C12:0) + Dodecanoate (n-C12:0) + H+ in the periplasm. Phospholipase A1 (phosphatidylglycerol, n-C12:0) (periplasm), encoded by pldA. MetaNetX MNXR102981.
- H2O + Phosphatidylglycerol (didodecanoyl, n-C12:0) → 1-Acyl-sn-glycero-3-phosphoglycerol (n-C12:0) + Dodecanoate (n-C12:0) + H+ in the periplasm. Phospholipase A2 (phosphatidylglycerol, n-C12:0) (periplasm), encoded by pldA. MetaNetX MNXR103003.
- 1-Acyl-sn-glycero-3-phosphoglycerol (n-C12:0) + H2O → Dodecanoate (n-C12:0) + Glycerophosphoglycerol + H+ in the periplasm. Lysophospholipase L1 (2-acylglycerophosphoglycerol, n-C12:0) (periplasm), encoded by tesA. MetaNetX MNXR101155.
- Glycerophosphoglycerol + H2O → Glycerol 3-phosphate + Glycerol + H+ in the periplasm. Glycerophosphodiester phosphodiesterase (Glycerophosphoglycerol) (EC 3.1.4.46), encoded by glpQ. MetaNetX MNXR100413.
- 2 Phosphatidylglycerol (ditetradecanoyl, n-C14:0) ⇌ Cardiolipin (tetratetradecanoyl, n-C14:0) + Glycerol in the periplasm. Cardiolipin synthase (periplasmic, n-C14:0), encoded by cls or ybhO. MetaNetX MNXR96782.
- Cardiolipin (tetratetradecanoyl, n-C14:0) + H2O → H+ + 1,2-ditetradecanoyl-sn-glycerol 3-phosphate + Phosphatidylglycerol (ditetradecanoyl, n-C14:0) in the periplasm. Cardiolipin hydrolase (periplasm, n-C14:0), no gene assigned. MetaNetX MNXR96775.
- H2O + 1,2-ditetradecanoyl-sn-glycerol 3-phosphate → 1,2-Diacyl-sn-glycerol (ditetradecanoyl, n-C14:0) + Phosphate in the periplasm. Phosphatidate phosphatase (periplasmic, n-C14:0), encoded by pgpB. MetaNetX MNXR102348.
- H2O + 1,2-ditetradecanoyl-sn-glycerol 3-phosphate → 2-tetradecanoyl-sn-glycerol 3-phosphate + Tetradecanoate (n-C14:0) in the periplasm. Phospholipase A1 (phosphatidate, n-C14:0) (periplasm) (EC 3.1.1.32), encoded by pldA. MetaNetX MNXR102968.
- H2O + 1,2-ditetradecanoyl-sn-glycerol 3-phosphate → 1-tetradecanoyl-sn-glycerol 3-phosphate + H+ + Tetradecanoate (n-C14:0) in the periplasm. Phospholipase A2 (phosphatidate, n-C14:0) (periplasm) (EC 3.1.1.4), encoded by pldA. MetaNetX MNXR102990.
- 1-tetradecanoyl-sn-glycerol 3-phosphate + H2O → Glycerol 3-phosphate + H+ + Tetradecanoate (n-C14:0) in the periplasm. Lysophospholipase L1 (2-acylglycerophosphotidate, n-C14:0) (periplasm) (EC 3.1.1.5), encoded by tesA. MetaNetX MNXR101142.
- H2O + Phosphatidylglycerol (ditetradecanoyl, n-C14:0) → 2-Acyl-sn-glycero-3-phosphoglycerol (n-C14:0) + H+ + Tetradecanoate (n-C14:0) in the periplasm. Phospholipase A1 (phosphatidylglycerol, n-C14:0) (periplasm), encoded by pldA. MetaNetX MNXR102982.
- H2O + Phosphatidylglycerol (ditetradecanoyl, n-C14:0) → 1-Acyl-sn-glycero-3-phosphoglycerol (n-C14:0) + H+ + Tetradecanoate (n-C14:0) in the periplasm. Phospholipase A2 (phosphatidylglycerol, n-C14:0) (periplasm), encoded by pldA. MetaNetX MNXR103004.
- 1-Acyl-sn-glycero-3-phosphoglycerol (n-C14:0) + H2O → Glycerophosphoglycerol + H+ + Tetradecanoate (n-C14:0) in the periplasm. Lysophospholipase L1 (2-acylglycerophosphoglycerol, n-C14:0) (periplasm), encoded by tesA. MetaNetX MNXR101156.
- 2 Phosphatidylglycerol (ditetradec-7-enoyl, n-C14:1) ⇌ Cardiolipin (tetratetradec-7-enoyl, n-C14:1) + Glycerol in the periplasm. Cardiolipin synthase (periplasmic, n-C14:1), encoded by ybhO or cls. MetaNetX MNXR96783.
- Cardiolipin (tetratetradec-7-enoyl, n-C14:1) + H2O → H+ + 1,2-ditetradec-7-enoyl-sn-glycerol 3-phosphate + Phosphatidylglycerol (ditetradec-7-enoyl, n-C14:1) in the periplasm. Cardiolipin hydrolase (periplasm, n-C14:1), no gene assigned. MetaNetX MNXR96776.
- H2O + 1,2-ditetradec-7-enoyl-sn-glycerol 3-phosphate → 1,2-Diacyl-sn-glycerol (ditetradec-7-enoyl, n-C14:1) + Phosphate in the periplasm. Phosphatidate phosphatase (periplasmic, n-C14:1), encoded by pgpB. MetaNetX MNXR102349.
- H2O + 1,2-ditetradec-7-enoyl-sn-glycerol 3-phosphate → 2-tetradec-7-enoyl-sn-glycerol 3-phosphate + Tetradecenoate (n-C14:1) in the periplasm. Phospholipase A1 (phosphatidate, n-C14:1) (periplasm) (EC 3.1.1.32), encoded by pldA. MetaNetX MNXR102969.
- H2O + 1,2-ditetradec-7-enoyl-sn-glycerol 3-phosphate → 1-tetradec-7-enoyl-sn-glycerol 3-phosphate + H+ + Tetradecenoate (n-C14:1) in the periplasm. Phospholipase A2 (phosphatidate, n-C14:1) (periplasm) (EC 3.1.1.4), encoded by pldA. MetaNetX MNXR102991.
- 1-tetradec-7-enoyl-sn-glycerol 3-phosphate + H2O → Glycerol 3-phosphate + H+ + Tetradecenoate (n-C14:1) in the periplasm. Lysophospholipase L1 (2-acylglycerophosphotidate, n-C14:1) (periplasm) (EC 3.1.1.5), encoded by tesA. MetaNetX MNXR101143.
- H2O + Phosphatidylglycerol (ditetradec-7-enoyl, n-C14:1) → 2-Acyl-sn-glycero-3-phosphoglycerol (n-C14:1) + H+ + Tetradecenoate (n-C14:1) in the periplasm. Phospholipase A1 (phosphatidylglycerol, n-C14:1) (periplasm), encoded by pldA. MetaNetX MNXR102983.
- H2O + Phosphatidylglycerol (ditetradec-7-enoyl, n-C14:1) → 1-Acyl-sn-glycero-3-phosphoglycerol (n-C14:1) + H+ + Tetradecenoate (n-C14:1) in the periplasm. Phospholipase A2 (phosphatidylglycerol, n-C14:1) (periplasm), encoded by pldA. MetaNetX MNXR103005.
- 1-Acyl-sn-glycero-3-phosphoglycerol (n-C14:1) + H2O → Glycerophosphoglycerol + H+ + Tetradecenoate (n-C14:1) in the periplasm. Lysophospholipase L1 (2-acylglycerophosphoglycerol, n-C14:1) (periplasm), encoded by tesA. MetaNetX MNXR101157.
- 2 Phosphatidylglycerol (dihexadecanoyl, n-C16:0) ⇌ Cardiolipin (tetrahexadecanoyl, n-C16:0) + Glycerol in the periplasm. Cardiolipin synthase (periplasmic, n-C16:0), encoded by ybhO or cls. MetaNetX MNXR96784.
- Cardiolipin (tetrahexadecanoyl, n-C16:0) + H2O → H+ + 1,2-dihexadecanoyl-sn-glycerol 3-phosphate + Phosphatidylglycerol (dihexadecanoyl, n-C16:0) in the periplasm. Cardiolipin hydrolase (periplasm, n-C16:0), no gene assigned. MetaNetX MNXR96777.
- H2O + 1,2-dihexadecanoyl-sn-glycerol 3-phosphate → 1,2-Diacyl-sn-glycerol (dihexadecanoyl, n-C16:0) + Phosphate in the periplasm. Phosphatidate phosphatase (periplasmic, n-C16:0) (EC 3.1.3.4), encoded by pgpB. MetaNetX MNXR102350.
- H2O + 1,2-dihexadecanoyl-sn-glycerol 3-phosphate → 2-hexadecanoyl-sn-glycerol 3-phosphate + Hexadecanoate (n-C16:0) in the periplasm. Phospholipase A1 (phosphatidate, n-C16:0) (periplasm) (EC 3.1.1.32), encoded by pldA. MetaNetX MNXR102970.
- H2O + 1,2-dihexadecanoyl-sn-glycerol 3-phosphate → 1-hexadecanoyl-sn-glycerol 3-phosphate + H+ + Hexadecanoate (n-C16:0) in the periplasm. Phospholipase A2 (phosphatidate, n-C16:0) (periplasm) (EC 3.1.1.4), encoded by pldA. MetaNetX MNXR102992.
- 1-hexadecanoyl-sn-glycerol 3-phosphate + H2O → Glycerol 3-phosphate + H+ + Hexadecanoate (n-C16:0) in the periplasm. Lysophospholipase L1 (2-acylglycerophosphotidate, n-C16:0) (periplasm) (EC 3.1.1.5), encoded by tesA. MetaNetX MNXR101144.
- H2O + Phosphatidylglycerol (dihexadecanoyl, n-C16:0) → 2-Acyl-sn-glycero-3-phosphoglycerol (n-C16:0) + H+ + Hexadecanoate (n-C16:0) in the periplasm. Phospholipase A1 (phosphatidylglycerol, n-C16:0) (periplasm), encoded by pldA. MetaNetX MNXR102984.
- H2O + Phosphatidylglycerol (dihexadecanoyl, n-C16:0) → 1-Acyl-sn-glycero-3-phosphoglycerol (n-C16:0) + H+ + Hexadecanoate (n-C16:0) in the periplasm. Phospholipase A2 (phosphatidylglycerol, n-C16:0) (periplasm), encoded by pldA. MetaNetX MNXR103006.
- 1-Acyl-sn-glycero-3-phosphoglycerol (n-C16:0) + H2O → Glycerophosphoglycerol + H+ + Hexadecanoate (n-C16:0) in the periplasm. Lysophospholipase L1 (2-acylglycerophosphoglycerol, n-C16:0) (periplasm), encoded by tesA. MetaNetX MNXR101158.
- 2 Phosphatidylglycerol (dihexadec-9-enoyl, n-C16:1) ⇌ Cardiolipin (tetrahexadec-9-enoyl, n-C16:1) + Glycerol in the periplasm. Cardiolipin synthase (periplasmic, n-C16:1), encoded by cls or ybhO. MetaNetX MNXR96786.
- Cardiolipin (tetrahexadec-9-enoyl, n-C16:1) + H2O → H+ + 1,2-dihexadec-9-enoyl-sn-glycerol 3-phosphate + Phosphatidylglycerol (dihexadec-9-enoyl, n-C16:1) in the periplasm. Cardiolipin hydrolase (periplasm, n-C16:1), no gene assigned. MetaNetX MNXR96778.
- H2O + 1,2-dihexadec-9-enoyl-sn-glycerol 3-phosphate → 1,2-Diacyl-sn-glycerol (dihexadec-9-enoyl, n-C16:1) + Phosphate in the periplasm. Phosphatidate phosphatase (periplasmic, n-C16:1), encoded by pgpB. MetaNetX MNXR102353.
- H2O + 1,2-dihexadec-9-enoyl-sn-glycerol 3-phosphate → 2-hexadec-9-enoyl-sn-glycerol 3-phosphate + Hexadecenoate (n-C16:1) in the periplasm. Phospholipase A1 (phosphatidate, n-C16:1) (periplasm), encoded by pldA. MetaNetX MNXR102971.
- H2O + 1,2-dihexadec-9-enoyl-sn-glycerol 3-phosphate → 1-hexadec-9-enoyl-sn-glycerol 3-phosphate + H+ + Hexadecenoate (n-C16:1) in the periplasm. Phospholipase A2 (phosphatidate, n-C16:1) (periplasm), encoded by pldA. MetaNetX MNXR102993.
- 1-hexadec-9-enoyl-sn-glycerol 3-phosphate + H2O → Glycerol 3-phosphate + H+ + Hexadecenoate (n-C16:1) in the periplasm. Lysophospholipase L1 (2-acylglycerophosphotidate, n-C16:1) (periplasm), encoded by tesA. MetaNetX MNXR101145.
- H2O + Phosphatidylglycerol (dihexadec-9-enoyl, n-C16:1) → 2-Acyl-sn-glycero-3-phosphoglycerol (n-C16:1) + H+ + Hexadecenoate (n-C16:1) in the periplasm. Phospholipase A1 (phosphatidylglycerol, n-C16:1) (periplasm), encoded by pldA. MetaNetX MNXR102985.
- H2O + Phosphatidylglycerol (dihexadec-9-enoyl, n-C16:1) → 1-Acyl-sn-glycero-3-phosphoglycerol (n-C16:1) + H+ + Hexadecenoate (n-C16:1) in the periplasm. Phospholipase A2 (phosphatidylglycerol, n-C16:1) (periplasm), encoded by pldA. MetaNetX MNXR103007.
- 1-Acyl-sn-glycero-3-phosphoglycerol (n-C16:1) + H2O → Glycerophosphoglycerol + H+ + Hexadecenoate (n-C16:1) in the periplasm. Lysophospholipase L1 (2-acylglycerophosphoglycerol, n-C16:1) (periplasm), encoded by tesA. MetaNetX MNXR101159.
- 2 Phosphatidylglycerol (dioctadecanoyl, n-C18:0) ⇌ Cardiolipin (tetraoctadecanoyl, n-C18:0) + Glycerol in the periplasm. Cardiolipin synthase (periplasmic, n-C18:0), encoded by ybhO or cls. MetaNetX MNXR96787.
- Cardiolipin (tetraoctadecanoyl, n-C18:0) + H2O → H+ + 1,2-dioctadecanoyl-sn-glycerol 3-phosphate + Phosphatidylglycerol (dioctadecanoyl, n-C18:0) in the periplasm. Cardiolipin hydrolase (periplasm, n-C18:0), no gene assigned. MetaNetX MNXR96779.
- H2O + 1,2-dioctadecanoyl-sn-glycerol 3-phosphate → 1,2-Diacyl-sn-glycerol (dioctadecanoyl, n-C18:0) + Phosphate in the periplasm. Phosphatidate phosphatase (periplasmic, n-C18:0), encoded by pgpB. MetaNetX MNXR102354.
- H2O + 1,2-dioctadecanoyl-sn-glycerol 3-phosphate → 2-octadecanoyl-sn-glycerol 3-phosphate + Octadecanoate (n-C18:0) in the periplasm. Phospholipase A1 (phosphatidate, n-C18:0) (periplasm) (EC 3.1.1.32), encoded by pldA. MetaNetX MNXR102972.
- H2O + 1,2-dioctadecanoyl-sn-glycerol 3-phosphate → 1-octadecanoyl-sn-glycerol 3-phosphate + H+ + Octadecanoate (n-C18:0) in the periplasm. Phospholipase A2 (phosphatidate, n-C18:0) (periplasm) (EC 3.1.1.4), encoded by pldA. MetaNetX MNXR102994.
- 1-octadecanoyl-sn-glycerol 3-phosphate + H2O → Glycerol 3-phosphate + H+ + Octadecanoate (n-C18:0) in the periplasm. Lysophospholipase L1 (2-acylglycerophosphotidate, n-C18:0) (periplasm) (EC 3.1.1.5), encoded by tesA. MetaNetX MNXR101146.
- H2O + Phosphatidylglycerol (dioctadecanoyl, n-C18:0) → 2-Acyl-sn-glycero-3-phosphoglycerol (n-C18:0) + H+ + Octadecanoate (n-C18:0) in the periplasm. Phospholipase A1 (phosphatidylglycerol, n-C18:0) (periplasm), encoded by pldA. MetaNetX MNXR102986.
- H2O + Phosphatidylglycerol (dioctadecanoyl, n-C18:0) → 1-Acyl-sn-glycero-3-phosphoglycerol (n-C18:0) + H+ + Octadecanoate (n-C18:0) in the periplasm. Phospholipase A2 (phosphatidylglycerol, n-C18:0) (periplasm), encoded by pldA. MetaNetX MNXR103008.
- 1-Acyl-sn-glycero-3-phosphoglycerol (n-C18:0) + H2O → Glycerophosphoglycerol + H+ + Octadecanoate (n-C18:0) in the periplasm. Lysophospholipase L1 (2-acylglycerophosphoglycerol, n-C18:0) (periplasm), encoded by tesA. MetaNetX MNXR101160.
- 2 Phosphatidylglycerol (dioctadec-11-enoyl, n-C18:1) ⇌ Cardiolipin (tetraoctadec-11-enoyl, n-C18:1) + Glycerol in the periplasm. Cardiolipin synthase (periplasmic, n-C18:1), encoded by ybhO or cls. MetaNetX MNXR96788.
- Cardiolipin (tetraoctadec-11-enoyl, n-C18:1) + H2O → H+ + 1,2-dioctadec-11-enoyl-sn-glycerol 3-phosphate + Phosphatidylglycerol (dioctadec-11-enoyl, n-C18:1) in the periplasm. Cardiolipin hydrolase (periplasm, n-C18:1), no gene assigned. MetaNetX MNXR96780.
- H2O + 1,2-dioctadec-11-enoyl-sn-glycerol 3-phosphate → 1,2-Diacyl-sn-glycerol (dioctadec-11-enoyl, n-C18:1) + Phosphate in the periplasm. Phosphatidate phosphatase (periplasmic, n-C18:1), encoded by pgpB. MetaNetX MNXR102356.
- H2O + 1,2-dioctadec-11-enoyl-sn-glycerol 3-phosphate → 2-octadec-11-enoyl-sn-glycerol 3-phosphate + Octadecenoate (n-C18:1) in the periplasm. Phospholipase A1 (phosphatidate, n-C18:1) (periplasm), encoded by pldA. MetaNetX MNXR102973.
- H2O + 1,2-dioctadec-11-enoyl-sn-glycerol 3-phosphate → 1-octadec-11-enoyl-sn-glycerol 3-phosphate + H+ + Octadecenoate (n-C18:1) in the periplasm. Phospholipase A2 (phosphatidate, n-C18:1) (periplasm), encoded by pldA. MetaNetX MNXR102995.
- 1-octadec-11-enoyl-sn-glycerol 3-phosphate + H2O → Glycerol 3-phosphate + H+ + Octadecenoate (n-C18:1) in the periplasm. Lysophospholipase L1 (2-acylglycerophosphotidate, n-C18:1) (periplasm), encoded by tesA. MetaNetX MNXR101147.
- H2O + Phosphatidylglycerol (dioctadec-11-enoyl, n-C18:1) → 2-Acyl-sn-glycero-3-phosphoglycerol (n-C18:1) + H+ + Octadecenoate (n-C18:1) in the periplasm. Phospholipase A1 (phosphatidylglycerol, n-C18:1) (periplasm), encoded by pldA. MetaNetX MNXR102987.
- H2O + Phosphatidylglycerol (dioctadec-11-enoyl, n-C18:1) → 1-Acyl-sn-glycero-3-phosphoglycerol (n-C18:1) + H+ + Octadecenoate (n-C18:1) in the periplasm. Phospholipase A2 (phosphatidylglycerol, n-C18:1) (periplasm), encoded by pldA. MetaNetX MNXR103009.
- 1-Acyl-sn-glycero-3-phosphoglycerol (n-C18:1) + H2O → Glycerophosphoglycerol + H+ + Octadecenoate (n-C18:1) in the periplasm. Lysophospholipase L1 (2-acylglycerophosphoglycerol, n-C18:1) (periplasm), encoded by tesA. MetaNetX MNXR101161.
- H2O + Phosphatidylglycerophosphate (ditetradecanoyl, n-C14:0) → Phosphatidylglycerol (ditetradecanoyl, n-C14:0) + Phosphate in the periplasm. Phosphatidylglycerol phosphate phosphatase (periplasm, n-C14:0), encoded by pgpA or pgpB. MetaNetX MNXR102561.
- H2O + Phosphatidylglycerophosphate (ditetradec-7-enoyl, n-C14:1) → Phosphatidylglycerol (ditetradec-7-enoyl, n-C14:1) + Phosphate in the periplasm. Phosphatidylglycerol phosphate phosphatase (periplasm, n-C14:1), encoded by pgpA or pgpB. MetaNetX MNXR102562.
- H2O + Phosphatidylglycerophosphate (dihexadecanoyl, n-C16:0) → Phosphatidylglycerol (dihexadecanoyl, n-C16:0) + Phosphate in the periplasm. Phosphatidylglycerol phosphate phosphatase (periplasm, n-C16:0) (EC 3.1.3.27), encoded by pgpA or pgpB. MetaNetX MNXR102563.
- H2O + Phosphatidylglycerophosphate (dihexadec-9-enoyl, n-C16:1) → Phosphatidylglycerol (dihexadec-9-enoyl, n-C16:1) + Phosphate in the periplasm. Phosphatidylglycerol phosphate phosphatase (periplasm, n-C16:1) (EC 3.1.3.27), encoded by pgpA or pgpB. MetaNetX MNXR102565.
- H2O + Phosphatidylglycerophosphate (dioctadecanoyl, n-C18:0) → Phosphatidylglycerol (dioctadecanoyl, n-C18:0) + Phosphate in the periplasm. Phosphatidylglycerol phosphate phosphatase (periplasm, n-C18:0) (EC 3.1.3.27), encoded by pgpA or pgpB. MetaNetX MNXR102566.
- H2O + Phosphatidylglycerophosphate (dioctadec-11-enoyl, n-C18:1) → Phosphatidylglycerol (dioctadec-11-enoyl, n-C18:1) + Phosphate in the periplasm. Phosphatidylglycerol phosphate phosphatase (periplasm, n-C18:1) (EC 3.1.3.27), encoded by pgpA or pgpB. MetaNetX MNXR102567.
- H2O + Phosphatidylethanolamine (didodecanoyl, n-C12:0) → 2-Acyl-sn-glycero-3-phosphoethanolamine (n-C12:0) + Dodecanoate (n-C12:0) + H+ in the periplasm. Phospholipase A1 (phosphatidylethanolamine, n-C12:0) (periplasm), encoded by pldA. MetaNetX MNXR102974.
- H2O + Phosphatidylethanolamine (ditetradecanoyl, n-C14:0) → 2-Acyl-sn-glycero-3-phosphoethanolamine (n-C14:0) + H+ + Tetradecanoate (n-C14:0) in the periplasm. Phospholipase A1 (phosphatidylethanolamine, n-C14:0) (periplasm), encoded by pldA. MetaNetX MNXR102975.
- H2O + Phosphatidylethanolamine (ditetradec-7-enoyl, n-C14:1) → 2-Acyl-sn-glycero-3-phosphoethanolamine (n-C14:1) + H+ + Tetradecenoate (n-C14:1) in the periplasm. Phospholipase A1 (phosphatidylethanolamine, n-C14:1) (periplasm), encoded by pldA. MetaNetX MNXR102976.
- H2O + Phosphatidylethanolamine (dihexadecanoyl, n-C16:0) → 2-Acyl-sn-glycero-3-phosphoethanolamine (n-C16:0) + H+ + Hexadecanoate (n-C16:0) in the periplasm. Phospholipase A1 (phosphatidylethanolamine, n-C16:0) (periplasm) (EC 3.1.1.32), encoded by pldA. MetaNetX MNXR102977.
- H2O + Phosphatidylethanolamine (dihexadec-9enoyl, n-C16:1) → 2-Acyl-sn-glycero-3-phosphoethanolamine (n-C16:1) + H+ + Hexadecenoate (n-C16:1) in the periplasm. Phospholipase A1 (phosphatidylethanolamine, n-C16:1) (periplasm), encoded by pldA. MetaNetX MNXR102978.
- H2O + Phosphatidylethanolamine (dioctadecanoyl, n-C18:0) → 2-Acyl-sn-glycero-3-phosphoethanolamine (n-C18:0) + H+ + Octadecanoate (n-C18:0) in the periplasm. Phospholipase A1 (phosphatidylethanolamine, n-C18:0) (periplasm) (EC 3.1.1.32), encoded by pldA. MetaNetX MNXR102979.
- H2O + Phosphatidylethanolamine (dioctadec-11-enoyl, n-C18:1) → 2-Acyl-sn-glycero-3-phosphoethanolamine (n-C18:1) + H+ + Octadecenoate (n-C18:1) in the periplasm. Phospholipase A1 (phosphatidylethanolamine, n-C18:1) (periplasm), encoded by pldA. MetaNetX MNXR102980.
- H2O + Phosphatidylethanolamine (didodecanoyl, n-C12:0) → 1-Acyl-sn-glycero-3-phosphoethanolamine (n-C12:0) + Dodecanoate (n-C12:0) + H+ in the periplasm. Phospholipase A2 (phosphatidylethanolamine, n-C12:0) (periplasm), encoded by pldA. MetaNetX MNXR102996.
- 1-Acyl-sn-glycero-3-phosphoethanolamine (n-C12:0) + H2O → Dodecanoate (n-C12:0) + Sn-Glycero-3-phosphoethanolamine + H+ in the periplasm. Lysophospholipase L1 (2-acylglycerophosphoethanolamine, n-C12:0) (periplasm), encoded by tesA. MetaNetX MNXR101148.
- Sn-Glycero-3-phosphoethanolamine + H2O → Ethanolamine + Glycerol 3-phosphate + H+ in the periplasm. Glycerophosphodiester phosphodiesterase (Glycerophosphoethanolamine) (EC 3.1.4.46, 3.1.4.2), encoded by glpQ. Rhea 29320, 29322; KEGG R01470; MetaNetX MNXR100411.
- H2O + Phosphatidylethanolamine (ditetradecanoyl, n-C14:0) → 1-Acyl-sn-glycero-3-phosphoethanolamine (n-C14:0) + H+ + Tetradecanoate (n-C14:0) in the periplasm. Phospholipase A2 (phosphatidylethanolamine, n-C14:0) (periplasm), encoded by pldA. MetaNetX MNXR102997.
- 1-Acyl-sn-glycero-3-phosphoethanolamine (n-C14:0) + H2O → Sn-Glycero-3-phosphoethanolamine + H+ + Tetradecanoate (n-C14:0) in the periplasm. Lysophospholipase L1 (2-acylglycerophosphoethanolamine, n-C14:0) (periplasm), encoded by tesA. MetaNetX MNXR101149.
- H2O + Phosphatidylethanolamine (ditetradec-7-enoyl, n-C14:1) → 1-Acyl-sn-glycero-3-phosphoethanolamine (n-C14:1) + H+ + Tetradecenoate (n-C14:1) in the periplasm. Phospholipase A2 (phosphatidylethanolamine, n-C14:1) (periplasm), encoded by pldA. MetaNetX MNXR102998.
- 1-Acyl-sn-glycero-3-phosphoethanolamine (n-C14:1) + H2O → Sn-Glycero-3-phosphoethanolamine + H+ + Tetradecenoate (n-C14:1) in the periplasm. Lysophospholipase L1 (2-acylglycerophosphoethanolamine, n-C14:1) (periplasm), encoded by tesA. MetaNetX MNXR101150.
- H2O + Phosphatidylethanolamine (dihexadecanoyl, n-C16:0) → 1-Acyl-sn-glycero-3-phosphoethanolamine (n-C16:0) + H+ + Hexadecanoate (n-C16:0) in the periplasm. Phospholipase A2 (phosphatidylethanolamine, n-C16:0) (periplasm), encoded by pldA. MetaNetX MNXR102999.
- 1-Acyl-sn-glycero-3-phosphoethanolamine (n-C16:0) + H2O → Sn-Glycero-3-phosphoethanolamine + H+ + Hexadecanoate (n-C16:0) in the periplasm. Lysophospholipase L1 (2-acylglycerophosphoethanolamine, n-C16:0) (periplasm), encoded by tesA. Rhea 40891, 40893; MetaNetX MNXR101151.
- H2O + Phosphatidylethanolamine (dihexadec-9enoyl, n-C16:1) → 1-Acyl-sn-glycero-3-phosphoethanolamine (n-C16:1) + H+ + Hexadecenoate (n-C16:1) in the periplasm. Phospholipase A2 (phosphatidylethanolamine, n-C16:1) (periplasm), encoded by pldA. MetaNetX MNXR103000.
- 1-Acyl-sn-glycero-3-phosphoethanolamine (n-C16:1) + H2O → Sn-Glycero-3-phosphoethanolamine + H+ + Hexadecenoate (n-C16:1) in the periplasm. Lysophospholipase L1 (2-acylglycerophosphoethanolamine, n-C16:1) (periplasm), encoded by tesA. MetaNetX MNXR101152.
- H2O + Phosphatidylethanolamine (dioctadecanoyl, n-C18:0) → 1-Acyl-sn-glycero-3-phosphoethanolamine (n-C18:0) + H+ + Octadecanoate (n-C18:0) in the periplasm. Phospholipase A2 (phosphatidylethanolamine, n-C18:0) (periplasm), encoded by pldA. MetaNetX MNXR143296.
- 1-Acyl-sn-glycero-3-phosphoethanolamine (n-C18:0) + H2O → Sn-Glycero-3-phosphoethanolamine + H+ + Octadecanoate (n-C18:0) in the periplasm. Lysophospholipase L1 (2-acylglycerophosphoethanolamine, n-C18:0) (periplasm), encoded by tesA. MetaNetX MNXR143196.
- H2O + Phosphatidylethanolamine (dioctadec-11-enoyl, n-C18:1) → 1-Acyl-sn-glycero-3-phosphoethanolamine (n-C18:1) + H+ + Octadecenoate (n-C18:1) in the periplasm. Phospholipase A2 (phosphatidylethanolamine, n-C18:1) (periplasm), encoded by pldA. MetaNetX MNXR103002.
- 1-Acyl-sn-glycero-3-phosphoethanolamine (n-C18:1) + H2O → Sn-Glycero-3-phosphoethanolamine + H+ + Octadecenoate (n-C18:1) in the periplasm. Lysophospholipase L1 (2-acylglycerophosphoethanolamine, n-C18:1) (periplasm), encoded by tesA. MetaNetX MNXR101154.

Subsystem: Glycerophospholipid Metabolism